S-adenosyl-L-methionine biosynthesis in Sorangium cellulosum (strain So ce56) (Polyangium cellulosum (strain So ce56))

Class: Amino-acid biosynthesis

Sub-pathway: S-adenosyl-L-methionine from L-methionine
Step 1 of 1: S-adenosylmethionine synthase, gene metK (sce7312), UniProt A9EXT3, EC 2.5.1.6
  L-methionine + ATP + H2O = S-adenosyl-L-methionine + phosphate + diphosphate [RHEA:21080]
  Cofactors: Mg(2+), K(+)
  Location: Cytoplasm
  Evidence for the pathway: by sequence model
